# Daunorubicin hydrochloride
Type: chemical
Organism: Homo sapiens
Identifier: CHEBI:31456

Targets:
1. Daunorubicin hydrochloride (chemical) down-regulates the activity of TOP2A by chemical inhibition. PMID 1963303
2. Daunorubicin hydrochloride (chemical) down-regulates the activity of TOP2B by chemical inhibition. PMID 1963303